Candidate Homo sapiens genes, from OCR of the figure and alias matching: PDK1, PTEN, RICTOR, MTOR

Caption: Proposed mechanisms by which PKM2‐mTORC1 regulatory pathways contribute to resistance in RCC cells. Overexpression of PKM2 leads to accumulation of anabolic intermediates and activation of mTOR signaling, which promotes utilization of anabolic intermediates and inhibits autophagy. Meanwhile, mTORC1 activates PKM2 to form a positive loop to enhance the anabolic processes. Signals that activate either PKM2 or mTORC1 can result in anabolic functions. In this pathway, mRCC cells can be sensitized to everolimus by combination treatment with MC‐4 via inhibition of PI3K/PKM2/mTOR signaling pathways
Paper: Novel therapeutic roles of MC‐4 in combination with everolimus against advanced renal cell carcinoma by dual targeting of Akt/pyruvate kinase muscle isozyme M2 and mechanistic target of rapamycin complex 1 pathways. Ji Yeon Son, et al. Cancer Med. 2018 Oct;7(10):5083-5095. PMC6198234, F5
Pathway figure: Proposed mechanisms by which PKM2‐mTORC1 regulatory pathways contribute to resistance in RCC cells
